Possible Homo sapiens genes, matched automatically to the figure's text: ABCB1, ABCC1, ABCC2, CYP3A5, CYP3A4, APC, ABCG2, UGT1A1, UGT1A9

Caption: Schematic illustration of irinotecan disposition pathway. Irinotecan is activated to 7-ethyl-10-hydroxycamptothecin (SN-38) by human carboxylesterase 1 and 2 (hCE1 and hCE2), and SN-38 is subsequently detoxified by UGT1A1 to a β-glucuronide derivative, SN-38G. In addition, irinotecan undergoes CYP3A4-mediated oxidation to form the inactive metabolites 7-ethyl-10-(4-N-(5-aminopentanoic acid)-1-peperidino) carbonyloxycamptothecin (APC) and 7-ethyl-10-(4-amino-1-peperidino) carbonyloxycamptothecin (NPC), and NPC also undergo a subsequent conversion by hCE2 to SN-38. Irinotecan and its metabolites (ie, SN-38 and SN-38G) are also transported by the ABC transporters including ABCB1, ABCC1/2, or ABCG2 or the organic anion transporting polypeptide 1B1 (OATP1B1).Adapted and reprinted by permission from the American Association for Cancer Research: van Erp NP, Baker SD, Zhao M, et al. Effect of milk thistle (Silybum marianum) on the pharmacokinetics of irinotecan. Clin Cancer Res. 2005;11:7800–7806.
Paper: Pharmacogenomics of drug metabolizing enzymes and transporters: implications for cancer therapy. Jing Li, et al. Pharmgenomics Pers Med. 2011;4:11-33. PMC3513217, F2
Pathway figure: Schematic illustration of irinotecan disposition pathway
